ATP4A: pathway-derived functional interactions
Reactome functional interaction network. Organism: Homo sapiens.

- ATP4A is functionally linked, without direction, to [same complex] ATP4B.